Cobalamin regulon
Bacteroides fragilis NCTC 9343, RegPrecise 3

Biological process: Cobalamin biosynthesis
Effector: Adenosylcobalamin
Regulator family: RF00174
Regulog: Cobalamin - Bacteroidaceae
Regulator type: RNA regulatory element
Size: 29 genes in 7 operons
Method: comparative genomics reconstruction; positions are relative to the first gene's start codon

Regulated operons:
- btuB4-cbiK-btuB-btuN-btuS-btuV-btuT-btuU-cbiHC-cbiET-cbiGF-cbiJD. Element: ATATTTGCAGCCGCT... at -302 (score 74.1). Genes: btuB4 (BF2539): B12-regulated TonB-dependent outer membrane receptor; cbiK (BF2540): Sirohydrochlorin cobaltochelatase CbiK (EC 4.99.1.3); btuB (BF2541): Outer membrane vitamin B12 receptor BtuB; btuN (BF2542): Optional hypothetical component of the B12 transporter BtuN; btuS (BF2543): B12-related chelatase BtuS; btuV (BF2544): Predicted component of B12-related transporter; btuT (BF2545): Hypothetical transporter BtuT for various metalloporphyrins; btuU (BF2546): Predicted component of B12-related transporter; cbiHC (BF2547): Cobalt-precorrin-3b C17-methyltransferase / Cobalt-precorrin-8x methylmutase (EC 5.4.1.2); cbiET (BF2548): Cobalt-precorrin-6y C5-methyltransferase (EC 2.1.1.-) / Cobalt-precorrin-6y C15-methyltransferase [decarboxylating] (EC 2.1.1.-); cbiGF (BF2549): Cobalamin biosynthesis protein CbiG / Cobalt-precorrin-4 C11-methyltransferase (EC 2.1.1.133); cbiJD (BF2550): Cobalt-precorrin-6x reductase (EC 1.3.1.54) / Cobalt-precorrin-6 synthase, anaerobic.
- nrdA-nrdB. Element: ATCTTTGCTCCCTGA... at -286 (score 90.8). Genes: nrdA (BF2713): Ribonucleotide reductase of class Ia (aerobic), alpha subunit (EC 1.17.4.1); nrdB (BF2714): Ribonucleotide reductase of class Ia (aerobic), beta subunit (EC 1.17.4.1).
- nrdD-nrdG. Element: CCTTTGTAGCAGATT... at -216 (score 98.1). Genes: nrdD (BF3484): Ribonucleotide reductase of class III (anaerobic), large subunit (EC 1.17.4.2); nrdG (BF3485): Ribonucleotide reductase of class III (anaerobic), activating protein (EC 1.97.1.4).
- pccC-pccA-pccB. Element: ATATTTGTCGCCGAA... at -356 (score 86.5). Genes: pccC (BF3337): Biotin carboxylase of propionyl-CoA carboxylase (EC 6.3.4.14); pccA (BF3338): Biotin carboxyl carrier protein of propionyl-CoA carboxylase; pccB (BF3339): Propionyl-CoA carboxylase beta chain (EC 6.4.1.3).
- cbtD-BF2537-BF2536-BF2535-cbiA-pduO. Element: CTTATCTTTGTCCCG... at -561 (score 92.9). Genes: cbtD (BF2538): Predicted cobalt transporter in Bacteroides_Porphyromonas; BF2537: Putative membrane protein; BF2536: Probable integral membrane protein; BF2535: Hypothetical protein; cbiA (BF2534): Cobyrinic acid A,C-diamide synthase; pduO (BF2533): Cob(I)alamin adenosyltransferase PduO (EC 2.5.1.17).
- metE. Element: TTATATTTGTCGGCA... at -272 (score 97.7). Genes: metE (BF2696): 5-methyltetrahydropteroyltriglutamate--homocysteine methyltransferase (EC 2.1.1.14).
- btuB1-BF1582-BF1581. Element: TTTATCTTTGCAGTG... at -379 (score 100.6). Genes: btuB1 (BF1583): Outer membrane vitamin B12 receptor BtuB; BF1582: Hypothetical protein; BF1581: Hypothetical protein.
